Transcription factor: GFI1 (growth factor independent 1 transcriptional repressor)
Species: Homo sapiens
Database: CollecTRI
Content: signed transcription factor to target gene interactions collected from curated and text-mined resources

Activated targets (7):
- GATA1 (GATA binding protein 1): GEREDB; PMID 18504458
- IL17F (interleukin 17F): CytReg; PMID 24141388
- IL5 (interleukin 5): CytReg; PMID 24141388
- MAPK1 (mitogen-activated protein kinase 1): GEREDB; PMID 11896586
- MAPK3 (mitogen-activated protein kinase 3): GEREDB; PMID 11896586
- MYB (MYB proto-oncogene, transcription factor): GEREDB; PMID 18504458
- RASGRP1 (RAS guanyl releasing protein 1): ExTRI, GEREDB; PMID 20203268

Repressed targets (16):
- BAX (BCL2 associated X, apoptosis regulator): DoRothEA-A, ExTRI, HTRI, NTNU curated, SIGNOR, TRRUST; PMID 17213822, 8962093
- BIRC5 (baculoviral IAP repeat containing 5): ExTRI, NTNU curated; PMID 17392340
- CDKN1A (cyclin dependent kinase inhibitor 1A): ExTRI, NTNU curated, TRRUST; PMID 16287849, 20190815
- CDKN2B (cyclin dependent kinase inhibitor 2B): ExTRI, NTNU curated; PMID 19164764
- CSF1 (colony stimulating factor 1): CytReg; PMID 18328744
- CXCR4 (C-X-C motif chemokine receptor 4): ExTRI, GEREDB; PMID 17596540, 20043076
- CYP27B1 (cytochrome P450 family 27 subfamily B member 1): ExTRI, SIGNOR, TRRUST; PMID 15947108, 17207994
- EGR2 (early growth response 2): SIGNOR; PMID 16923394
- ENTPD1 (ectonucleoside triphosphate diphosphohydrolase 1): ExTRI, NTNU curated; PMID 22406269
- IL13 (interleukin 13): CytReg; PMID 24141388
- IL17A (interleukin 17A): CytReg, ExTRI, GEREDB; PMID 19188499, 19505891, 24141388
- IL7R (interleukin 7 receptor): ExTRI, GEREDB; PMID 15308108, 17375192, 18390712, 22865857
- LCP1 (lymphocyte cytosolic protein 1): GEREDB; PMID 18504458
- NT5E (5'-nucleotidase ecto): ExTRI, NTNU curated; PMID 22406269
- RUNX2 (RUNX family transcription factor 2): ExTRI, NTNU curated; PMID 22042697
- SPI1 (Spi-1 proto-oncogene): ExTRI, GEREDB; PMID 19818654, 20207529, 21297973

Targets with no sign in the literature, counted as activated by default (32):
- ABL1 (ABL proto-oncogene 1, non-receptor tyrosine kinase): ExTRI; PMID 21570500
- ARIH2 (ariadne RBR E3 ubiquitin protein ligase 2): ExTRI; PMID 17646546
- CD8A (CD8 subunit alpha): ExTRI; PMID 22865857
- CSF1R (colony stimulating factor 1 receptor): ExTRI; PMID 19179305
- CSF3 (colony stimulating factor 3): ExTRI; PMID 17596540
- ELANE (elastase, neutrophil expressed): ExTRI, TRRUST; PMID 12778173, 16888099, 18328744, 19506020
- GFI1 (growth factor independent 1 transcriptional repressor): ExTRI; PMID 15131254, 15252036, 17646546, 20516218, 21705494, 22042697, 24018353, 24023884
- GFI1B (growth factor independent 1B transcriptional repressor): DoRothEA-A, ExTRI, HTRI; PMID 15131254, 15718298, 16177182, 19522008
- GHR (growth hormone receptor): ExTRI; PMID 21238539
- GUCY1B1 (guanylate cyclase 1 soluble subunit beta 1): ExTRI, TRRUST; PMID 14504408
- HOXA9 (homeobox A9): ExTRI; PMID 23466061
- ID2 (inhibitor of DNA binding 2): ExTRI; PMID 20453161
- IL2 (interleukin 2): ExTRI; PMID 8441411, 8962093, 9566867
- IL7 (interleukin 7): ExTRI; PMID 18390712
- ITGAE (integrin subunit alpha E): ExTRI; PMID 19188499
- LEP (leptin): ExTRI; PMID 22042697
- MBP (myelin basic protein): ExTRI; PMID 22552881
- MMP8 (matrix metallopeptidase 8): ExTRI; PMID 17244686
- MYC (MYC proto-oncogene, bHLH transcription factor): HTRI; PMID 19522008
- MYSM1 (Myb like, SWIRM and MPN domains 1): ExTRI; PMID 24014243
- NF1 (neurofibromin 1): TRRUST; PMID 14504408
- PRDM5 (PR/SET domain 5): ExTRI; PMID 17636019
- PRG2 (proteoglycan 2, pro eosinophil major basic protein): ExTRI; PMID 22552881
- RAG1 (recombination activating 1): IntAct; PMID 22201127
- RELA (RELA proto-oncogene, NF-kB subunit): ExTRI; PMID 20547752
- RUNX1T1 (RUNX1 partner transcriptional co-repressor 1): ExTRI; PMID 12874834
- SOCS1 (suppressor of cytokine signaling 1): ExTRI; PMID 20644166, 24018353
- SOCS3 (suppressor of cytokine signaling 3): ExTRI; PMID 17375192
- TNF (tumor necrosis factor): ExTRI; PMID 20547752
- TP53 (tumor protein p53): ExTRI; PMID 8962093
- TSPOAP1 (TSPO associated protein 1): ExTRI; PMID 15252036
- ZBTB16 (zinc finger and BTB domain containing 16): ExTRI; PMID 19723763
